# 3-(2,3-dihydroxyphenyl)propanoate:oxygen 1,2-oxidoreductase (decyclizing)
KEGG reaction R04376

[Equation]
3-(2,3-Dihydroxyphenyl)propanoate + Oxygen <=> 2-Hydroxy-6-oxonona-2,4-diene-1,9-dioate

[Compounds]
- Oxygen (C00007, O2)
- 3-(2,3-Dihydroxyphenyl)propanoate (C04044, C9H10O4)
- 2-Hydroxy-6-oxonona-2,4-diene-1,9-dioate (C04479, C9H10O6)

[Substrate-product pairs]
- 3-(2,3-Dihydroxyphenyl)propanoate / 2-Hydroxy-6-oxonona-2,4-diene-1,9-dioate (RC01140)

[Pathways]
- Phenylalanine metabolism (map00360)
- Metabolic pathways (map01100)
- Microbial metabolism in diverse environments (map01120)
- Degradation of aromatic compounds (map01220)

[Enzymes]
- 3-carboxyethylcatechol 2,3-dioxygenase (EC 1.13.11.16)

[Orthologs]
- 2,3-dihydroxyphenylpropionate 1,2-dioxygenase (mhpB, K05713): E. coli mhpB

[Cross-references]
- RHEA: 23843
